One subsystem of OptFlux repository model iAP358, a genome-scale metabolic model of an organism that the file does not name: 2 reactions.

reaction | equation | compartment | EC | gene rule | PMID
xynB | H2O + 1,4-beta-D-xylan <-> 2 D-xylose | cytoplasm | - | - | -
xynB | H2O + xylobiose <-> 2 D-xylose | cytoplasm | - | - | -

Subsystem: Others sugars